Pathway figure: Salubrinal Alleviates Pressure Overload-Induced Cardiac Hypertrophy by Inhibiting Endoplasmic Reticulum Stress Pathway
Paper: Salubrinal Alleviates Pressure Overload-Induced Cardiac Hypertrophy by Inhibiting Endoplasmic Reticulum Stress Pathway. Shilpa Rani, et al. Mol Cells. 2017 Jan 31;40(1):66-72. PMC5303890, Fig. 5
Text mining of the figure suggests these Mus musculus genes: Uprt, Atf4, sal

Caption: The visual model shows that salubrinal treatment increases the abundance of p-eIF2α leading to attenuation of protein synthesis and reduction of cardiac hypertrophy and ER stress/UPR. The Sal TAC hearts showed a decreased p-IRE, GRP78, GRP94, and p-JNK levels.
